Pathway figure: Exosome-mediated communication between osteoblasts and osteoclasts Osteoblast-derived exosomes containing RANKL could stimulate osteoclast differentiation through binding to RANK on the surface of osteoclasts
Paper: The Role of Bone-Derived Exosomes in Regulating Skeletal Metabolism and Extraosseous Diseases. Huili Lyu, et al. Front Cell Dev Biol. 2020;8:89. PMC7090164, FIGURE 2
Possible Homo sapiens genes, matched automatically to the figure's text: TNFSF11, TNFRSF11A, EPHA2

Caption: Exosome-mediated communication between osteoblasts and osteoclasts Osteoblast-derived exosomes containing RANKL could stimulate osteoclast differentiation through binding to RANK on the surface of osteoclasts. RNAK-enriched exosomes from osteoclasts competitively bind to RANKL and prevent activation of the RANK signaling pathway in osteoclasts. miR-214-containing exosomes from osteoclasts could be transferred into osteoblasts via ephrinA2/EphA2 recognition to inhibit osteoblast function.
